# LiuR regulon

Organism: Pseudomonas fluorescens Pf-5
Source: RegPrecise 3
Regulator type: Transcription factor
Regulation mode: repressor
Size: 7 genes in 3 operons
Method: comparative genomics reconstruction; positions are relative to the first gene's start codon

Regulated operons:
Operon aacS
  Sites: CTTTACGTTAACGTAAAC at -158 (score 6.5); CTTTACGTAAACGTCAAC at -115 (score 6)
  aacS (PFL_3935): Acetoacetyl-CoA synthetase (EC 6.2.1.16)
Operon liuA-liuB-liuC-liuD
  Sites: GTTGACGTTTACGTAAAG at -131 (score 6); GTTTACGTTAACGTAAAG at -88 (score 6.5)
  liuA (PFL_3936): Isovaleryl-CoA dehydrogenase (EC 1.3.99.10)
  liuB (PFL_3937): Methylcrotonyl-CoA carboxylase carboxyl transferase subunit (EC 6.4.1.4)
  liuC (PFL_3938): Methylglutaconyl-CoA hydratase (EC 4.2.1.18)
  liuD (PFL_3939): Methylcrotonyl-CoA carboxylase biotin-containing subunit (EC 6.4.1.4)
Operon liuR-liuE
  Site: CTTGACGTATACGTCAAC at -59 (score 5.5)
  liuR (PFL_3933): Predicted transcriptional regulator LiuR of leucine degradation pathway, MerR family
  liuE (PFL_3934): Hydroxymethylglutaryl-CoA lyase (EC 4.1.3.4)

Biological process: Branched-chain amino acid degradation
Regulator family: MerR
Regulator locus tag: PFL_3933
Regulog: LiuR - Pseudomonadaceae
